Pathway: glycolysis
Organism: Leptospira interrogans serogroup Icterohaemorrhagiae serovar Lai (strain 56601)

Class: Carbohydrate degradation

Sub-pathway: D-glyceraldehyde 3-phosphate and glycerone phosphate from D-glucose
Step 2 of 4: Glucose-6-phosphate isomerase, gene pgi (LA_3888), UniProt Q8EZG6, EC 5.3.1.9
  alpha-D-glucose 6-phosphate = beta-D-fructose 6-phosphate [RHEA:11816]
  Location: Cytoplasm
  Evidence for the pathway: by sequence model

Sub-pathway: D-glyceraldehyde 3-phosphate from glycerone phosphate
Step 1 of 1: Triosephosphate isomerase, gene tpiA (LA_1696), UniProt Q8F5I5, EC 5.3.1.1
  D-glyceraldehyde 3-phosphate = dihydroxyacetone phosphate [RHEA:18585]
  Location: Cytoplasm
  Function: Involved in the gluconeogenesis. Catalyzes stereospecifically the conversion of dihydroxyacetone phosphate (DHAP) to D-glyceraldehyde-3-phosphate (G3P).
  Evidence for the pathway: by sequence model

Sub-pathway: pyruvate from D-glyceraldehyde 3-phosphate
Step 2 of 5: Phosphoglycerate kinase, gene pgk (LA_1703), UniProt Q8F5H8, EC 2.7.2.3
  (2R)-3-phosphoglycerate + ATP = (2R)-3-phospho-glyceroyl phosphate + ADP [RHEA:14801]
  Location: Cytoplasm
  Evidence for the pathway: by sequence model
Step 3 of 5: Probable 2,3-bisphosphoglycerate-independent phosphoglycerate mutase, gene gpmI (LA_0439), UniProt P59173, EC 5.4.2.12
  (2R)-2-phosphoglycerate = (2R)-3-phosphoglycerate [RHEA:15901]
  Cofactors: Mn(2+)
  Function: Catalyzes the interconversion of 2-phosphoglycerate and 3-phosphoglycerate.
  Evidence for the pathway: by similarity
Step 4 of 5: Enolase, gene eno (LA_1951), UniProt Q8F4T8, EC 4.2.1.11
  (2R)-2-phosphoglycerate = phosphoenolpyruvate + H2O [RHEA:10164]
  Cofactors: Mg(2+)
  Location: Cytoplasm. Secreted. Cell surface
  Evidence for the pathway: by sequence model
